Category: GPCR;Glutamate
Organism: Homo sapiens
Source: Almen2009, classes

Members (17):
CASR, GABBR1, GABBR2, GPR156, GPR158, GPR179, GPRC5A, GPRC5D, GPRC6A, GRM1, GRM2, GRM3, GRM4, GRM5, TAS1R1, TAS1R2, TAS1R3